PIK1, 1-phosphatidylinositol 4-kinase (Saccharomyces cerevisiae S288c)

Lipid-related gene in the LIPID MAPS Proteome Database (LMP007274). Gene ID 855454. UniProt P39104.

Synonyms: PIK120; PIK41
EC Number: 2.7.1.67
Catalytic Activity: ATP + 1-phosphatidyl-1D-myo-inositol = ADP + 1-phosphatidyl-1D-myo-inositol 4-phosphate.
Function: Acts on phosphatidylinositol (PI) in the first committed step in the production of the second messenger inositol 1,4,5,- trisphosphate. PIK1 is part of a nuclear phosphoinositide cycle and could control cytokinesis through the actin cytoskeleton.
Similarity: Belongs to the PI3/PI4-kinase family. Type III PI4K subfamily. {ECO:0000305}.
Similarity: Contains 1 PI3K/PI4K domain. {ECO:0000255 PROSITE- ProRule:PRU00269}.
Similarity: Contains 1 PIK helical domain. {ECO:0000255 PROSITE- ProRule:PRU00878}.
Subcellular Location: Nucleus.
Subunit: Interacts with FRQ1. {ECO:0000269 PubMed:10559922}.
KEGG pathways: Inositol phosphate metabolism; Metabolic pathways
BioCyc pathways: D-myo-inositol (1,4,5)-trisphosphate biosynthesis; phosphatidylinositol phosphate biosynthesis
GO function: 1-phosphatidylinositol 4-kinase activity (IDA); ATP binding (IEA)
GO process: phosphatidylinositol biosynthetic process (IEA); phosphatidylinositol-mediated signaling (IEA); phosphatidylinositol phosphorylation (IDA)
GO component: nucleus (IDA); trans-Golgi network (IDA)
Domains: Armadillo-type fold; Phosphatidylinositol 3-/4-kinase, catalytic domain; Phosphatidylinositol 3/4-kinase, conserved site; Phosphatidylinositol 4-kinase; Phosphatidylinositol 4-kinase, Pik1, fungi; Phosphatidylinositol Kinase; Phosphoinositide 3-kinase, accessory (PIK) domain; Protein kinase-like domain